limertinib
Type: synthetic organic, approved drug

Targets:
1. epidermal growth factor receptor [EGFR] (inhibitor, inhibition; pIC50 9.3; human; PMID 32404161)
2. epidermal growth factor receptor [EGFR] (inhibitor, inhibition; pIC50 8.2; human; PMID 32404161)